Drug: Sotalol hydrochloride (JAN/USP)
KEGG drug D01026
Also called: Betapace (TN); Sorine (TN)

Properties
- Formula: C12H20N2O3S. HCl
- Exact mass: 308.0961
- Mol weight: 308.83

Efficacy
- Antiarrhythmic, beta-Adrenergic receptor antagonist, Potassium channel blocker

Targets
- ADRB1
- ADRB2
- KCNH2

Pathways of the targets
- Calcium signaling pathway (hsa04020)
- Neuroactive ligand-receptor interaction (hsa04080)
- Adrenergic signaling in cardiomyocytes (hsa04261)

Class
- Cardiovascular agent
- DG01466  Adrenergic receptor antagonist
- DG01464  beta-Adrenergic receptor antagonist (Beta blocker)
- DG01653  Antiarrhythmics
- DG01648  Class III antiarrhythmic agent

Products
- SOTALOL (Bryant Ranch Prepack), SOTALOL (Bryant Ranch Prepack), SOTALOL (Bryant Ranch Prepack), SOTALOL (Bryant Ranch Prepack), SOTALOL HYDROCHLORIDE (A-S Medication Solutions), SOTALOL HYDROCHLORIDE (A-S Medication Solutions), SOTALOL HYDROCHLORIDE (AiPing Pharmaceutical), SOTALOL HYDROCHLORIDE (American Health Packaging), SOTALOL HYDROCHLORIDE (Aphena Pharma Solutions - Tennessee), SOTALOL HYDROCHLORIDE (Aphena Pharma Solutions - Tennessee), SOTALOL HYDROCHLORIDE (Aphena Pharma Solutions - Tennessee), SOTALOL HYDROCHLORIDE (Aphena Pharma Solutions - Tennessee), SOTALOL HYDROCHLORIDE (Aphena Pharma Solutions - Tennessee), SOTALOL HYDROCHLORIDE (Apotex Corp.), SOTALOL HYDROCHLORIDE (Aurobindo Pharma Limited), SOTALOL HYDROCHLORIDE (AvPAK), SOTALOL HYDROCHLORIDE (Bryant Ranch Prepack), SOTALOL HYDROCHLORIDE (Bryant Ranch Prepack), SOTALOL HYDROCHLORIDE (Bryant Ranch Prepack), SOTALOL HYDROCHLORIDE (Bryant Ranch Prepack), SOTALOL HYDROCHLORIDE (Bryant Ranch Prepack), SOTALOL HYDROCHLORIDE (Bryant Ranch Prepack), SOTALOL HYDROCHLORIDE (Bryant Ranch Prepack), SOTALOL HYDROCHLORIDE (Bryant Ranch Prepack), SOTALOL HYDROCHLORIDE (Bryant Ranch Prepack), SOTALOL HYDROCHLORIDE (Bryant Ranch Prepack), SOTALOL HYDROCHLORIDE (Bryant Ranch Prepack), SOTALOL HYDROCHLORIDE (Bryant Ranch Prepack), SOTALOL HYDROCHLORIDE (Bryant Ranch Prepack), SOTALOL HYDROCHLORIDE (Bryant Ranch Prepack), SOTALOL HYDROCHLORIDE (Bryant Ranch Prepack), SOTALOL HYDROCHLORIDE (Cardinal Health 107), SOTALOL HYDROCHLORIDE (Epic Pharma), SOTALOL HYDROCHLORIDE (Golden State Medical Supply), SOTALOL HYDROCHLORIDE (Major Pharmaceuticals), SOTALOL HYDROCHLORIDE (Northwind Health Company), SOTALOL HYDROCHLORIDE (Oxford Pharmaceuticals), SOTALOL HYDROCHLORIDE (PD-Rx Pharmaceuticals), SOTALOL HYDROCHLORIDE (Proficient Rx LP), SOTALOL HYDROCHLORIDE (Proficient Rx LP), SOTALOL HYDROCHLORIDE (Proficient Rx LP), SOTALOL HYDROCHLORIDE (Proficient Rx LP), SOTALOL HYDROCHLORIDE (Teva Pharmaceuticals USA), SOTALOL HYDROCHLORIDE (UNICHEM PHARMACEUTICALS (USA))

Classification
- Anatomical Therapeutic Chemical (ATC) classification > C CARDIOVASCULAR SYSTEM > C07 BETA BLOCKING AGENTS > C07A BETA BLOCKING AGENTS > C07AA Beta blocking agents, non-selective > C07AA07 Sotalol
- USP drug classification > Cardiovascular Agents > Antiarrhythmics > Vaughn Williams-Class III > Sotalol
- Therapeutic category of drugs in Japan > 2  Agents affecting individual organs > 21  Cardiovascular agents > 212  Antiarrhythmic agents > 2129  Others
- Drug groups > Cardiovascular agent > DG01466  Adrenergic receptor antagonist > DG01464  beta-Adrenergic receptor antagonist (Beta blocker) > DG00307  Sotalol
- Drug groups > Cardiovascular agent > DG01653  Antiarrhythmics > DG01648  Class III antiarrhythmic agent > DG00307  Sotalol
- Target-based classification of drugs > G Protein-coupled receptors > Rhodopsin family > Adrenaline > ADRB1
- Target-based classification of drugs > G Protein-coupled receptors > Rhodopsin family > Adrenaline > ADRB2
- Target-based classification of drugs > Ion channels > Voltage-gated ion channels > Potassium channels > KCNH2

Comment
- Therapeutic category: 2129
- ATC code: C07AA07
- Chemical structure group: DG00307
- Product (DG00307): D01026<JP/US>

Cross-references
- CAS: 959-24-0
- PubChem: 7848089
- ChEBI: 9207
- LigandBox: D01026
- J-GLOBAL: J300.663H
